ModelSEED biochemistry: compounds

3-[4-(propan-2-yl)phenyl]urea (cpd47904): formula C10H14N2O, charge 0, mass 178.233; SMILES CC(C)c1ccc(NC(N)=O)cc1; InChIKey ABBKOIZWGCVCKE-UHFFFAOYSA-N; MetaCyc CPD-23266; reaction: H2O + 3-[4-(propan-2-yl)phenyl]urea => H+ + Carbamate + 4-(propan-2-yl)aniline (rxn59769)
2',2'-cyclic GMP-AMP (cpd47906): formula C20H22N10O13P2, charge -2, mass 672.4; SMILES Nc1nc2c(ncn2[C@@H]2O[C@@H]3COP(=O)([O-])O[C@@H]4[C@H](O)[C@@H](COP(=O)([O-])O[C@@H]2[C@@H]3O)O[C@H]4n2cnc3c(N)ncnc32)c(=O)[nH]1; InChIKey BQZWXNITEWDGCM-INFSMZHSSA-L; synonyms 2',5'-cyclic GMP-AMP; 2-amino-9-[(1R,6R,8R,9R,14R,16R,17R,18R)-16-(6-amino-9H-purin-9-yl)-3,11,17,18-tetrahydroxy-3,11-dioxido-2,4,7,10,12,15-hexaoxa-3,11-diphosphatricyclo[12.2.1.1(6,9)]octadec-8-yl]-1,9-dihydro-6H-purin-6-one; c[G(2',5')pA(2',5')p]; MetaCyc CPD-25750
1-O-methyl-beta-D-gulose (cpd47907): formula C7H14O6, charge 0, mass 194.184; SMILES CO[C@@H]1O[C@H](CO)[C@H](O)[C@@H](O)[C@H]1O; InChIKey HOVAGTYPODGVJG-IECVIRLLSA-N; MetaCyc CPD0-2667
3-chloro-4-methoxyaniline (cpd47908): formula C7H8ClNO, charge 0, mass 157.599; SMILES COc1ccc(N)cc1Cl; InChIKey XQVCBOLNTSUFGD-UHFFFAOYSA-N; MetaCyc CPD-23283; reaction: H2O + H+ + Dosanex => CO2 + (CH3)2NH + 3-chloro-4-methoxyaniline (rxn59911)
alpha-D-glucofuranose (cpd47909): formula C6H12O6, charge 0, mass 180.157; SMILES OC[C@@H](O)[C@H]1O[C@H](O)[C@H](O)[C@H]1O; InChIKey AVVWPBAENSWJCB-UKFBFLRUSA-N; MetaCyc CPD-24951
3-chloro-4-methylaniline (cpd47910): formula C7H8ClN, charge 0, mass 141.6; SMILES Cc1ccc(N)cc1Cl; InChIKey RQKFYFNZSHWXAW-UHFFFAOYSA-N; synonyms 3-chloro-p-toluidine; MetaCyc CPD-23280; reaction: H2O + H+ + Chlorotoluron => CO2 + (CH3)2NH + 3-chloro-4-methylaniline (rxn58990)
beta-D-glucofuranose (cpd47911): formula C6H12O6, charge 0, mass 180.157; SMILES OC[C@@H](O)[C@H]1O[C@@H](O)[C@H](O)[C@H]1O; InChIKey AVVWPBAENSWJCB-QZABAPFNSA-N; MetaCyc CPD-24952
(6R)-L-threo-5,6,7,8-tetrahydroneopterin (cpd47912): formula C9H15N5O4, charge 0, mass 257.249; SMILES Nc1nc2c(c(=O)[nH]1)N[C@@H]([C@H](O)[C@@H](O)CO)CN2; InChIKey XHIXPVCTDRNTTC-IWGUZYHVSA-N; MetaCyc CPD-22633
(6R)-L-threo-6,7-dihydrobiopterin (cpd47913): formula C9H13N5O3, charge 0, mass 239.233; SMILES C[C@H](O)[C@@H](O)[C@H]1CN=c2nc(N)[nH]c(=O)c2=N1; InChIKey ZHQJVZLJDXWFFX-MRKVFDINSA-N; synonyms threo-quinoid dihydrobiopterin; threo-quinonoid dihydro-(6H)-biopterin; MetaCyc CPD-22631
D-glucose gem-diol (cpd47914): formula C6H14O7, charge 0, mass 198.172; SMILES OC[C@@H](O)[C@@H](O)[C@H](O)[C@@H](O)C(O)O; InChIKey WFFTZLRZZKXHJW-SQOUGZDYSA-N; MetaCyc CPD-24953
4-bromo-3-chloroaniline (cpd47915): formula C6H5BrClN, charge 0, mass 206.469; SMILES Nc1ccc(Br)c(Cl)c1; InChIKey QLYHPNUFNZJXOQ-UHFFFAOYSA-N; MetaCyc CPD-23286; reaction: H2O + Chlorbromuron => CO2 + N,O-dimethylhydroxylamine + 4-bromo-3-chloroaniline (rxn58571)
asperparaline B (cpd47917): formula C19H28N3O3, charge 1, mass 345.441; SMILES C[C@H]1CC[NH+]2C[C@]34C[C@]5(CC(=O)NC5=O)C(C)(C)[C@@H]3C[C@]12C(=O)N4C; InChIKey LXDQBSJJUVATBH-IAEISPRFSA-O; MetaCyc CPD-25432
asperparaline A (cpd47918): formula C20H30N3O3, charge 1, mass 359.467; SMILES C[C@@H]1CC[NH+]2C[C@@]34C[C@@]5(CC(=O)N(C)C5=O)C(C)(C)[C@H]3C[C@@]12C(=O)N4C; InChIKey RTNMRJRMTGSUAE-DWPFRNKMSA-O; MetaCyc CPD-25430
asperparaline C (cpd47919): formula C19H28N3O3, charge 1, mass 345.441; SMILES CN1C(=O)C[C@]2(C[C@@]34C[NH+]5CCC[C@]5(C[C@H]3C2(C)C)C(=O)N4C)C1=O; InChIKey OIZZXOCTAZZJQV-OZOSWLFCSA-O; MetaCyc CPD-25431
alpha-L-glucofuranose (cpd47920): formula C6H12O6, charge 0, mass 180.157; SMILES OC[C@H](O)[C@@H]1O[C@@H](O)[C@@H](O)[C@@H]1O; InChIKey AVVWPBAENSWJCB-GKFJPSPNSA-N; MetaCyc CPD-24996
beta-L-glucofuranose (cpd47921): formula C6H12O6, charge 0, mass 180.157; SMILES OC[C@H](O)[C@@H]1O[C@H](O)[C@@H](O)[C@@H]1O; InChIKey AVVWPBAENSWJCB-RUTHBDMASA-N; MetaCyc CPD-24997
anthraquinone-2-carboxyate-N-acetylcysteamine (cpd47922): formula C19H15NO4S, charge 0, mass 353.392; SMILES CC(=O)NCCSC(=O)c1ccc2c(c1)C(=O)c1ccccc1C2=O; InChIKey HGRWURYRDUESSW-UHFFFAOYSA-N; MetaCyc CPD-23487
NiFe(CO)(CN)2 cofactor (cpd47923): formula C3FeN2NiOR4S4, charge 1, mass 87.907; SMILES *[S][Ni]1([S]*)[S](*)~[Fe]([C]#N)([C]#N)([C]#[O+])~[S]1*; synonyms Ni-Fe bimetallic cofactor; [NiFe]-(CN)2CO; a nickel-iron-sulfur cluster; MetaCyc CPD-24862
pneumocandin B0 (cpd47924): formula C50H80N8O17, charge 0, mass 1065.225; SMILES CC[C@H](C)C[C@H](C)CCCCCCCCC(=O)N[C@H]1C[C@@H](O)[C@@H](O)NC(=O)[C@@H]2[C@@H](O)CCN2C(=O)[C@H]([C@H](O)CC(N)=O)NC(=O)[C@H]([C@H](O)[C@@H](O)c2ccc(O)cc2)NC(=O)[C@@H]2C[C@@H](O)CN2C(=O)[C@H]([C@@H](C)O)NC1=O; InChIKey DQXPFAADCTZLNL-FXDJFZINSA-N; synonyms L-688786; MetaCyc CPD-23418
a [cytidylyl molybdenum cofactor chaperone]-cytidylyl molybdenum cofactor (sulfo-dioxo) (cpd47925): formula C19H22MoN8O15P2RS3, charge -2; SMILES *[O][Mo]1(=[O])(=[S])[S]C2=C([S]1)[C@@H]1Nc3c(nc(N)[nH]c3=O)N[C@@H]1O[C@@H]2COP(=O)([O-])OP(=O)([O-])OC[C@H]1O[C@@H](n2ccc(N)nc2=O)[C@H](O)[C@@H]1O; synonyms MoO2(S)-molybdopterin cytosine dinucleotide; MoO2(S)Dtpp-mCDP; MetaCyc CPD-23447; reaction: L-Cysteine + Donor-H2 + a [cytidylyl molybdenum cofactor chaperone]-cytidylyl molybdenum cofactor <=> H2O + L-Alanine + Acceptor + a [cytidylyl molybdenum cofactor chaperone]-cytidylyl molybdenum cofactor (sulfo-dioxo) (rxn57470)
alpha-D-fucofuranose (cpd47926): formula C6H12O5, charge 0, mass 164.158; SMILES C[C@@H](O)[C@@H]1O[C@H](O)[C@H](O)[C@H]1O; InChIKey AFNUZVCFKQUDBJ-TVIMKVIFSA-N; MetaCyc CPD-24998
4-nitrophenyl hexanoate (cpd47927): MetaCyc CPD-23307
beta-D-fucofuranose (cpd47928): formula C6H12O5, charge 0, mass 164.158; SMILES C[C@@H](O)[C@@H]1O[C@@H](O)[C@H](O)[C@H]1O; InChIKey AFNUZVCFKQUDBJ-DGPNFKTASA-N; MetaCyc CPD-24999
p-aminophenyl-beta-D-glucoside (cpd47929): formula C12H17NO6, charge 0, mass 271.269; SMILES Nc1ccc(O[C@@H]2O[C@H](CO)[C@@H](O)[C@H](O)[C@H]2O)cc1; InChIKey MIAKOEWBCMPCQR-RMPHRYRLSA-N; synonyms 4-aminophenyl-beta-D-glucoside; MetaCyc CPD-22525
alpha-L-gulofuranose (cpd47930): formula C6H12O6, charge 0, mass 180.157; SMILES OC[C@H](O)[C@H]1O[C@@H](O)[C@@H](O)[C@H]1O; InChIKey AVVWPBAENSWJCB-DSOBHZJASA-N; MetaCyc CPD-25008
beta-L-gulofuranose (cpd47931): formula C6H12O6, charge 0, mass 180.157; SMILES OC[C@H](O)[C@H]1O[C@H](O)[C@@H](O)[C@H]1O; InChIKey AVVWPBAENSWJCB-ZSNZIGRDSA-N; MetaCyc CPD-25009
spectinomycin (cpd47932): MetaCyc CPD-22925
p-aminophenyl-alpha-D-glucoside (cpd47933): formula C12H17NO6, charge 0, mass 271.269; SMILES Nc1ccc(O[C@H]2O[C@H](CO)[C@@H](O)[C@H](O)[C@H]2O)cc1; InChIKey MIAKOEWBCMPCQR-ZIQFBCGOSA-N; synonyms 4-aminophenyl-alpha-D-glucoside; MetaCyc CPD-22526
lavandulol (cpd47935): formula C10H18O, charge 0, mass 154.252; SMILES C=C(C)C(CO)CC=C(C)C; InChIKey CZVXBFUKBZRMKR-UHFFFAOYSA-N; MetaCyc CPD-22547; reaction: H2O + Lavandulyl diphosphate => PPi + lavandulol (rxn60659)
6"-malonylvitexin (cpd47937): formula C24H19O13, charge -3, mass 516.414; SMILES O=C([O-])CC(=O)OC[C@H]1O[C@@H](c2c([O-])cc([O-])c3c(=O)cc(-c4ccc(O)cc4)oc23)[C@H](O)[C@@H](O)[C@@H]1O; InChIKey UPZWLCRQDFPDHJ-OIQDKXCASA-K; synonyms 6"-malonyl-vitexin; MetaCyc CPD-21635
6"-O-malonylswertisin (cpd47938): formula C25H22O13, charge -2, mass 531.449; SMILES COc1cc2oc(-c3ccc(O)cc3)cc(=O)c2c([O-])c1[C@@H]1O[C@H](COC(=O)CC(=O)[O-])[C@@H](O)[C@H](O)[C@H]1O; InChIKey MJASOLRLCKPREE-QAAFULBCSA-L; synonyms swertisin 6"-malonate; MetaCyc CPD-21643
pectolinarin (cpd47939): formula C29H33O15, charge -1, mass 622.579; SMILES COc1ccc(-c2cc(=O)c3c([O-])c(OC)c(O[C@@H]4O[C@H](CO[C@@H]5O[C@@H](C)[C@H](O)[C@@H](O)[C@H]5O)[C@@H](O)[C@H](O)[C@H]4O)cc3o2)cc1; InChIKey DUXQKCCELUKXOE-CBBZIXHGSA-M; synonyms 5-hydroxy-6-methoxy-2-(4-methoxyphenyl)-4-oxo-4H-chromen-7-yl 6-O-(6-deoxy-a-L-mannopyranosyl)-beta-D-glucopyranoside; pectolinarigenin-7-O-rutinoside; MetaCyc CPD-24837
tilianin (cpd47940): formula C22H21O10, charge -1, mass 446.41; SMILES COc1ccc(-c2cc(=O)c3c([O-])cc(O[C@@H]4O[C@H](CO)[C@@H](O)[C@H](O)[C@H]4O)cc3o2)cc1; InChIKey NLZCOTZRUWYPTP-MIUGBVLSSA-M; synonyms 5-hydroxy-2-(4-methoxyphenyl)-7-[(2S,3R,4S,5S,6R)-3,4,5-trihydroxy-6-(hydroxymethyl)oxan-2-yl]oxychromen-4-one; acacetin-7-O-beta-D-glucoside; moldavosid; moldavoside; MetaCyc CPD-24835; reaction: H2O + linarin <=> beta-L-Rhamnose + tilianin (rxn57072)
isoorientin 4'-O-beta;-D-glucoside (cpd47941): formula C27H28O16, charge -2, mass 609.516; SMILES O=c1cc(-c2ccc(O[C@@H]3O[C@H](CO)[C@@H](O)[C@H](O)[C@H]3O)c(O)c2)oc2cc([O-])c([C@@H]3O[C@H](CO)[C@@H](O)[C@H](O)[C@H]3O)c([O-])c12; InChIKey HVGLWBMWGLOBHA-KETMJRJWSA-L; synonyms isoorientin 4'-O-glucoside; MetaCyc CPD-25372; reaction: UDP-glucose + Orientin <=> UDP + H+ + isoorientin 4'-O-beta;-D-glucoside (rxn59466)
(S,S)-pavine (cpd47942): formula C20H24NO4, charge 1, mass 342.414; SMILES COc1cc2c(cc1OC)[C@@H]1Cc3cc(OC)c(OC)cc3[C@H](C2)[NH2+]1; InChIKey SRSPZLZVGPJHJH-HOTGVXAUSA-O; MetaCyc CPD-22152
linarin (cpd47943): formula C28H31O14, charge -1, mass 592.552; SMILES COc1ccc(-c2cc(=O)c3c([O-])cc(O[C@@H]4O[C@H](CO[C@@H]5O[C@@H](C)[C@H](O)[C@@H](O)[C@H]5O)[C@@H](O)[C@H](O)[C@H]4O)cc3o2)cc1; InChIKey YFVGIJBUXMQFOF-PJOVQGMDSA-M; synonyms 5-hydroxy-6-methoxy-2-(phenyl)-4-oxo-4H-chromen-7-yl 6-O-(6-deoxy-a-L-mannopyranosyl)-beta-D-glucopyranoside; acacetin-7-O-rutinoside; acaciin; buddleoflavonoloside; buddleoside; linarigenin glycoside; MetaCyc CPD-24836; reaction: H2O + linarin <=> beta-L-Rhamnose + tilianin (rxn57072)
(R,R)-pavine (cpd47944): formula C20H24NO4, charge 1, mass 342.414; SMILES COc1cc2c(cc1OC)[C@H]1Cc3cc(OC)c(OC)cc3[C@@H](C2)[NH2+]1; InChIKey SRSPZLZVGPJHJH-HZPDHXFCSA-O; synonyms (5R,11R)-2,3,8,9-tetramethoxy-5,6,11,12-tetrahydro-5,11-epiminodibenzo[a,e][8]annulene; MetaCyc CPD-22151
(2S)-2-amino-4-{4-[(3,4-dichlorophenyl)methoxy]phenyl}-2-methylbutan-1-ol (cpd47945): formula C18H22Cl2NO2, charge 1, mass 355.283; SMILES CC([NH3+])(CO)CCc1ccc(OCc2ccc(Cl)c(Cl)c2)cc1; InChIKey ZQQHXJCIFGMUPY-SFHVURJKSA-O; synonyms P053; MetaCyc CPD-22071
alpha-D-allosamine (cpd47947): formula C6H14NO5, charge 1, mass 180.18; SMILES [NH3+][C@@H]1[C@H](O)[C@H](O)[C@@H](CO)O[C@@H]1O; InChIKey MSWZFWKMSRAUBD-TVIMKVIFSA-O; synonyms 2-amino-2-deoxy-alpha-D-allose; alpha-2-amino-2-deoxy-allo-pyranose; MetaCyc CPD-24225
(4S)-2-[(S)-[(2R)-2-amino-2-phenylacetamido](carboxylato)methyl]-5,5-dimethyl-1,3-thiazolidine-4-carboxylate (cpd47949): formula C16H20N3O5S, charge -1, mass 366.411; SMILES CC1(C)SC([C@@H](NC(=O)[C@H]([NH3+])c2ccccc2)C(=O)[O-])N[C@H]1C(=O)[O-]; InChIKey KDAWOPKDXRJNHV-WHKIEGFNSA-M; MetaCyc CPD-22517; reaction: H+ + (4S)-2-[(S)-[(2R)-2-amino-2-phenylacetamido](carboxylato)methyl]-5,5-dimethyl-1,3-thiazolidine-4-carboxylate => H2O + Ampicillin (rxn57255)
2,3-dichloro-1,4-naphthoquinone (cpd47950): synonyms dichlone; MetaCyc CPD0-2698
3-hydroxypropanal dimer (cpd47951): formula C6H12O4, charge 0, mass 148.158; SMILES OCCC1OCCC(O)O1; InChIKey CMFSVRNUSJXFLF-UHFFFAOYSA-N; synonyms 2-(2-hydroxyethyl)-1,3-dioxan-4-ol; MetaCyc CPD-21702; reaction: 3-hydroxypropanal dimer => 2 3-Hydroxypropanal (rxn57355)
2-deoxyglucose 1-phosphate (cpd47952): MetaCyc CPD0-2676
3-hydroxydibenzofuran (cpd47953): formula C12H8O2, charge 0, mass 184.194; SMILES Oc1ccc2c(c1)oc1ccccc12; InChIKey GOQIZPVZGYUGIA-UHFFFAOYSA-N; MetaCyc CPD-25907; reaction: NADH + O2 + H+ + 3-hydroxydibenzofuran => NAD + 2,2',3,4'-tetrahydroxybiphenyl (rxn59129)
hexa(methoxymethyl)melamine (cpd47954): formula C15H30N6O6, charge 0, mass 390.439; SMILES COCN(COC)c1nc(N(COC)COC)nc(N(COC)COC)n1; InChIKey BNCADMBVWNPPIZ-UHFFFAOYSA-N; synonyms ,N,N',N',N'',N''-hexakis(methoxymethyl)-1,3,5-triazine-2,4,6-triamine; 2,4,6-tris[bis(methoxymethyl)amino]-1,3,5-triazine; hexakis(methoxymethyl)melamine; MetaCyc CPD-25635
beta-D-xylulofuranose (cpd47955): formula C5H10O5, charge 0, mass 150.131; SMILES OC[C@@]1(O)OC[C@@H](O)[C@@H]1O; InChIKey LQXVFWRQNMEDEE-MROZADKFSA-N; MetaCyc CPD-24960